Hsp90 co-chaperone Cdc37 (gene CDC37, UniProt Q16543, HMDBP08633, locus 19p13.2); also called Hsp90 chaperone protein kinase-targeting subunit, p50Cdc37

Organism: Homo sapiens
Location: Cytoplasm
General function: Involved in heat shock protein binding
Specific function: Co-chaperone that binds to numerous kinases and promotes their interaction with the Hsp90 complex, resulting in stabilization and promotion of their activity
Domains: CDC37_C (PF08564), CDC37_M (PF08565), CDC37_N (PF03234)

Associated metabolites
Heme

References
PMID 15489334, PMID 15592455, PMID 19608861, PMID 18669648, PMID 19413330, PMID 17709345, PMID 8666233, PMID 8703009, PMID 9150368, PMID 10858314, PMID 11036079, PMID 11085988